MNXR181129: alcohol dehydrogenase [NAD(P)+]

Reaction: NADH (MNXM10) + H(+) (MNXM1) + Phellandral (MNXM74856) = (1S,2R,4R)-neoisodihydrocarveol (MNXM4905) + NAD(+) (MNXM8)
Mass and charge balanced.
EC numbers: 1.1.1.71 (alcohol dehydrogenase [NAD(P)(+)])

The same reaction in each source database:
- ModelSEED rxn35793 (alcohol dehydrogenase [NAD(P)+]; ALCOHOL-DEHYDROGENASE-NADP+-RXN.c.metaexp.CPD-10031_CPD-12467_NAD_NADH; alcohol dehydrogenase [NAD(P)]; alcohol:NAD(P)+ oxidoreductase; aldehyde reductase (NADPH/NADH); retinal reductase): NAD + (1S,2R,4R)-Neoiso-dihydrocarveol = NADH + H+ + 4-isopropylcyclohexenecarbaldehyde
